Ampicillin (cpd03981) in ModelSEED biochemistry

formula C16H19N3O4S, charge 0, mass 348.0; SMILES CC1(C)S[C@@H]2[C@H](NC(=O)[C@H]([NH3+])c3ccccc3)C(=O)N2[C@H]1C(=O)[O-]; InChIKey AVKUERGKIZMTKX-NJBDSQKTSA-N

Synonyms: 6-(D-(2-Amino-2-phenylacetamido))-3,3-dimethyl-7-oxo-4-thia-1-azabicyclo(3.2.0)heptane-2-carboxylic acid; Aminobenzylpenicillin; Ampicillin Acid; Ampicillin Anhydrous; Anhydrous ampicillin; D-(-)-6-(alpha-Aminophenylacetamido)penicillanic acid; D-(-)-Ampicillin; aminobenzylpenicillin

KEGG C06574; MetaCyc CPD-9195

Formed in:
- H+ [outside] + Ampicillin [inside] <=> H+ [inside] + Ampicillin [outside] (rxn30455)
- H+ + (4S)-2-[(S)-[(2R)-2-amino-2-phenylacetamido](carboxylato)methyl]-5,5-dimethyl-1,3-thiazolidine-4-carboxylate => H2O + Ampicillin (rxn57255)
Consumed in:
- Ampicillin + iodinated Bolton-Hunter reagent <=> H+ + bolton and Hunter derivative of ampicillin + N-hydroxysuccinimide (rxn59956)